Organism: Halobacterium salinarum (strain ATCC 29341 / DSM 671 / R1)

Sub-pathway: S-adenosyl-L-methionine from L-methionine
Step 1 of 1: S-adenosylmethionine synthase, gene mat (OE_2857F), UniProt B0R5A8, EC 2.5.1.6
  L-methionine + ATP + H2O = S-adenosyl-L-methionine + phosphate + diphosphate [RHEA:21080]
  Cofactors: Mg(2+)
  Evidence for the pathway: by sequence model

Pathway: S-adenosyl-L-methionine biosynthesis (amino-acid biosynthesis) in Halobacterium salinarum (strain ATCC 29341 / DSM 671 / R1).
